One subsystem of Ankrah2021 - Genome scale metabolic model of Drosophila gut microbe Lactobacillus brevis (BioModels MODEL2002040005), a genome-scale metabolic model of Levilactobacillus brevis: 6 reactions and 3 genes.

1. Dihydroneopterin monophosphate dephosphorylase, EC 3.6.1.-
   Dihydroneopterin monophosphate + H2O → Dihydroneopterin + Phosphate  (cytoplasm)

2. 4-aminobenzoate synthase, EC 4.1.3.38
   4-amino-4-deoxychorismate → 4-Aminobenzoate + H+ + Pyruvate  (cytoplasm)

3. Dihydrofolate synthase, EC 6.3.2.12
   ATP + Dihydropteroate + L-Glutamate → ADP + 7,8-Dihydrofolate + H+ + Phosphate  (cytoplasm)
   Genes: LbDm2_0674 or LbDm2_0674

4. Dihydrofolate reductase, EC 1.5.1.3
   7,8-Dihydrofolate + H+ + NADPH ⇌ NADP+ + 5,6,7,8-Tetrahydrofolate  (cytoplasm)
   Genes: LbDm2_2638 or LbDm2_0126

5. TetrahydrofolateL glutamate gamma ligase  ADP forming, EC 6.3.2.17
   ATP + L-Glutamate + 5,6,7,8-Tetrahydrofolate ⇌ ADP + H+ + Phosphate + THF-L-glutamate  (cytoplasm)
   Genes: LbDm2_0674 or LbDm2_0674

6. DHFOR2, EC 1.5.1.3
   7,8-Dihydrofolate + NADP+ ⇌ Folate + H+ + NADPH  (cytoplasm)
   Genes: LbDm2_2638 or LbDm2_0126

Genes: LbDm2_0674, LbDm2_2638, LbDm2_0126

Subsystem: Vitamin B9 (folate) biosynthesis